# SADDAN
KEGG disease H02069
Also called: Severe achondroplasia with developmental delay and acanthosis nigricans
Category: Congenital malformation

SADDAN (severe achondroplasia with developmental delay and acanthosis nigricans) is a rare skeletal dysplasia caused by a Lys650Met mutation in fibroblast growth factor receptor 3 (FGFR3).

[Genes]
* FGFR3 (fibroblast growth factor receptor 3)

[Pathways]
* MAPK signaling pathway (hsa04010)
* Ras signaling pathway (hsa04014)
* Rap1 signaling pathway (hsa04015)
* PI3K-Akt signaling pathway (hsa04151)
* Regulation of actin cytoskeleton (hsa04810)

[Parent group]
* FGFR3-related short limb skeletal dysplasia

[Classification]
* Human diseases in ICD-11 classification > 20 Developmental anomalies > Multiple developmental anomalies or syndromes > LD24  Syndromes with skeletal anomalies as a major feature

[Cross-references]
* ICD-11: LD24.00
* MeSH: D000130
* OMIM: 616482

[References]
* Bellus GA et al. Severe achondroplasia with developmental delay and acanthosis nigricans (SADDAN): phenotypic analysis of a new skeletal dysplasia caused by a Lys650Met mutation in fibroblast growth factor receptor 3.
* Zankl A et al. Prenatal and postnatal presentation of severe achondroplasia with developmental delay and acanthosis nigricans (SADDAN) due to the FGFR3 Lys650Met mutation. Am J Med Genet A 146A:212-8 (2008) doi:10.1002/ajmg.a.32085
